L-asparagine = D-asparagine
Rhea reaction RHEA:59280

Left side:
- L-asparagine [L-asparagine zwitterion]: CHEBI:58048; formula C4H8N2O3, charge 0; SMILES NC(=O)C[C@H]([NH3+])C(=O)[O-]
Right side:
- D-asparagine [D-asparagine zwitterion]: CHEBI:74337; formula C4H8N2O3, charge 0; SMILES NC(=O)C[C@@H]([NH3+])C(=O)[O-]
Reaction SMILES (left to right): NC(=O)C[C@H]([NH3+])C(=O)[O-]>>NC(=O)C[C@@H]([NH3+])C(=O)[O-]
Status: approved, chemically balanced.
Gene Ontology function: GO:0047661 amino-acid racemase activity
Specific form of: an L-alpha-amino acid = a D-alpha-amino acid (RHEA:18317)

Enzymes curated in Swiss-Prot (3 proteins, 3 organisms):
- Aeromonas hydrophila subsp. hydrophila (strain ATCC 7966 / DSM 30187 / BCRC 13018 / CCUG 14551 / JCM 1027 / KCTC 2358 / NCIMB 9240 / NCTC 8049): bsr, Broad specificity amino-acid racemase (A0KLG5; experimental; PMID:24419381)
- Bacillus subtilis (strain 168): racX, Broad specificity amino-acid racemase RacX (P32960; experimental; PMID:28894939)
- Vibrio cholerae serotype O1 (strain ATCC 39315 / El Tor Inaba N16961): bsrV, Broad specificity amino-acid racemase (Q9KSE5; experimental; PMID:24419381)

Literature: PMID:24419381
